An enzyme class
Reactions measured:
- ATP + H2O <-> ADP + Phosphate
- H2O + Diphosphate <-> 2 Phosphate
- ATP + H2O <-> Diphosphate + AMP
- H2O + GTP <-> Diphosphate + GMP
- H2O + dGTP <-> dGMP + Diphosphate
- H2O + CTP <-> Diphosphate + CMP
- H2O + dCTP <-> dCMP + Diphosphate
- ATP + H2O + Isomaltose <-> ADP + Phosphate + Isomaltose
- H2O + UDP-2,3-bis(3-hydroxytetradecanoyl)glucosamine <-> UMP + 2,3-Bis(3-hydroxytetradecanoyl)-beta-D-glucosaminyl 1-phosphate
- Phosphate + 7,8-Dihydroneopterin <-> H2O + Dihydroneopterin phosphate
- H2O + 7,8-Dihydroneopterin 3'-triphosphate <-> Diphosphate + Dihydroneopterin phosphate
- H2O + 8-oxo-dGTP <-> Diphosphate + 8-oxo-dGMP
- H2O + dTTP <-> dTMP + Diphosphate
- H2O + Dihydroneopterin triphosphate <-> Diphosphate + Dihydroneopterin phosphate
- H2O + dATP <-> dAMP + Diphosphate
- H2O + dTTP <-> Diphosphate + Thiamine monophosphate
- H2O + 5-Phospho-alpha-D-ribose 1-diphosphate <-> Phosphate + D-Ribose 1,5-bisphosphate
- H2O + GDP-alpha-D-mannose <-> GDP + beta-D-Mannose
- H2O + GDP-alpha-D-Glucose <-> GDP + beta-D-Glucose
- H2O + GDP-2-fluoro-alpha-D-mannose <-> GDP + 2-Fluoro-beta-D-mannose
- H2O + GDP-beta-L-fucose <-> GDP + alpha-L-Fucose
- H2O + GTP <-> Phosphate + GDP
- H2O + CTP <-> Phosphate + CDP
- H2O + ITP <-> Phosphate + IDP
- H2O + dGTP <-> Phosphate + dGDP
- H2O + dATP <-> Phosphate + dADP
- H2O + GDPmannose <-> GDP + D-Mannose
- H2O + GDPglucose <-> GDP + Glucose
- H2O + Diadenosine pentaphosphate <-> AMP + Adenosine 5'-tetraphosphate
- H2O + Coenzyme A <-> Adenosine 3',5'-bisphosphate + 4'-Phosphopantetheine
- H2O + P1,P4-Bis(5'-adenosyl) tetraphosphate <-> ATP + AMP
- H2O + Bis(5'-adenosyl) pentaphosphate <-> ATP + ADP
- H2O + Oleoyl-CoA <-> Adenosine 3',5'-bisphosphate + Oleoyl-4'-phosphopantetheine
- H2O + Bis-4-nitrophenyl phosphate <-> 4-Nitrophenyl phosphate + p-Nitrophenol

EC 3.6.1, In phosphorous-containing anhydrides (SABIO-RK enzyme)
Class: Hydrolases > Acting on acid anhydrides > In phosphorous-containing anhydrides